# TPP regulon

Organism: Psychrobacter arcticum 273-4
Source: RegPrecise 3
Regulator type: RNA regulatory element
Size: 1 genes in 1 operons
Method: comparative genomics reconstruction; positions are relative to the first gene's start codon

Regulated operons:
- thiC. Element: ACTGACAGACTCGGG... at -364 (score 61.2). Genes: thiC (Psyc_0086): Thiamine biosynthesis protein ThiC.

Biological process: Thiamine biosynthesis
Effector: Thiamine pyrophosphate
Regulator family: RF00059
Regulog: TPP - Moraxellaceae
